A drug

## Properties
* Formula: C14H19NO2
* Exact mass: 233.1416
* Mol weight: 233.31

## Efficacy
* Stimulant (central)

## Targets
* SLC6A2 (NAT1)
* SLC6A3 (DAT1)
* SLC6A4 (HTT)

## Pathways of the targets
* Synaptic vesicle cycle (hsa04721)
* Serotonergic synapse (hsa04726)
* Dopaminergic synapse (hsa04728)

The drug described above: Dexmethylphenidate (INN)
KEGG drug D07806

## Classification
* Anatomical Therapeutic Chemical (ATC) classification > N NERVOUS SYSTEM > N06 PSYCHOANALEPTICS > N06B PSYCHOSTIMULANTS, AGENTS USED FOR ADHD AND NOOTROPICS > N06BA Centrally acting sympathomimetics > N06BA11 Dexmethylphenidate
* Target-based classification of drugs > Transporters > Solute carrier family > SLC6 > SLC6A2 (NAT1)
* Target-based classification of drugs > Transporters > Solute carrier family > SLC6 > SLC6A3 (DAT1)
* Target-based classification of drugs > Transporters > Solute carrier family > SLC6 > SLC6A4 (HTT)

## Comment
* ATC code: N06BA11
* Chemical structure group: DG00972
* Product (DG00972): D03721<US>
* Product (mixture): D11989<US>

## Cross-references
* CAS: 40431-64-9
* PubChem: 96024503
* LigandBox: D07806
